Pathway: UMP biosynthesis via de novo pathway
Organism: Chlamydia caviae (strain ATCC VR-813 / DSM 19441 / 03DC25 / GPIC) (Chlamydophila caviae)

Class: Pyrimidine metabolism

Sub-pathway: UMP from orotate
Step 1 of 2: Orotate phosphoribosyltransferase, gene pyrE (CCA_00132), UniProt Q824L3, EC 2.4.2.10
  orotidine 5'-phosphate + diphosphate = orotate + 5-phospho-alpha-D-ribose 1-diphosphate [RHEA:10380]
  Cofactors: Mg(2+)
  Evidence for the pathway: by sequence model
